Caption: Schematic biosynthetic pathway for a variety of isoquinoline alkaloids. 6-OMT, S-adenosyl-L-methionine:norcoclaurine 6-O-methyltransferase; 4′-OMT, S-adenosyl-L-methionine:3′-hydroxy-N-methylcoclaurine 4′-O-methyltransferase; SMT, S-adenosyl-L-methionine:scoulerine 9-O-methyltransferase; AdoMet, S-adenosyl-L-methionine; AdoHcy, S-adenosyl-L-homocysteine.
Paper: Molecular characterization of O-methyltransferases involved in isoquinoline alkaloid biosynthesis in Coptis japonica. Takashi MORISHIGE, et al. Proc Jpn Acad Ser B Phys Biol Sci. 2010 Jul 21;86(7):757-768. PMC3066540, F1
Pathway figure: Molecular characterization of O-methyltransferases involved in isoquinoline alkaloid biosynthesis in Coptis japonica
